Organism: Saccharophagus degradans (strain 2-40 / ATCC 43961 / DSM 17024)

Sub-pathway: 5-amino-1-(5-phospho-D-ribosyl)imidazole from N(2)-formyl-N(1)-(5-phospho-D-ribosyl)glycinamide
Step 2 of 2: Phosphoribosylformylglycinamidine cyclo-ligase, gene purM (Sde_0894), UniProt Q21MC3, EC 6.3.3.1
  2-formamido-N(1)-(5-O-phospho-beta-D-ribosyl)acetamidine + ATP = 5-amino-1-(5-phospho-beta-D-ribosyl)imidazole + ADP + phosphate + H(+) [RHEA:23032]
  Location: Cytoplasm
  Evidence for the pathway: by sequence model

Sub-pathway: 5-amino-1-(5-phospho-D-ribosyl)imidazole-4-carboxamide from 5-amino-1-(5-phospho-D-ribosyl)imidazole-4-carboxylate
Step 1 of 2: Phosphoribosylaminoimidazole-succinocarboxamide synthase, gene purC (Sde_0669), UniProt Q21MZ8, EC 6.3.2.6
  5-amino-1-(5-phospho-D-ribosyl)imidazole-4-carboxylate + L-aspartate + ATP = (2S)-2-[5-amino-1-(5-phospho-beta-D-ribosyl)imidazole-4-carboxamido]succinate + ADP + phosphate + 2 H(+) [RHEA:22628]
  Evidence for the pathway: by sequence model

Pathway: IMP biosynthesis via de novo pathway (purine metabolism) in Saccharophagus degradans (strain 2-40 / ATCC 43961 / DSM 17024).
